Pathway: chorismate biosynthesis
Organism: Albidiferax ferrireducens (strain ATCC BAA-621 / DSM 15236 / T118) (Rhodoferax ferrireducens)

Class: Metabolic intermediate biosynthesis

Sub-pathway: chorismate from D-erythrose 4-phosphate and phosphoenolpyruvate
Step 3 of 7: 3-dehydroquinate dehydratase, gene aroD (Rfer_2381), UniProt Q21VV5, EC 4.2.1.10
  3-dehydroquinate = 3-dehydroshikimate + H2O [RHEA:21096]
  Evidence for the pathway: by sequence model
Step 7 of 7: Chorismate synthase, gene aroC (Rfer_3161), UniProt Q21TN3, EC 4.2.3.5
  5-O-(1-carboxyvinyl)-3-phosphoshikimate = chorismate + phosphate [RHEA:21020]
  Cofactors: FMNH2
  Evidence for the pathway: by sequence model
